Pathway figure: Pathway Commons (accessed through Cytoscape)
Paper: Integrating In Silico Resources to Map a Signaling Network. Hanqing Liu, et al. Methods Mol Biol. ;1101:10.1007/978-1-62703-721-1_11. PMC3831179, F15
Possible Homo sapiens genes, matched automatically to the figure's text: SKI, SMAD5, SMAD3, SMAD7, SMAD1, SMAD4, SMAD6, SMAD2

Caption: Pathway Commons (accessed through Cytoscape). (A) BMP (bone morphogenetic protein) pathway – ‘File’ -> ‘Import’ -> ‘Network from Web Services…’ -> use ‘Smad1_human’ as input -> select ‘BMP receptor signaling’ from generated list -> double click. (B) SMAD1-centered Sub-network – type ‘smad1_human” into toolbar search box -> ‘Select’ -> ‘Nodes’ -> ‘First Neighbors of Selected Nodes’ -> click ‘Create new network from selected nodes, all edges’ icon on toolbar. (Some nodes were manually rearranged).
